Target: fatty acid binding protein 5
Class: protein
Family: Fatty acid-binding proteins
Genes: human FABP5; mouse Fabp5; rat Fabp5

Ligands:
compound 13 [PMID: 17502136] (inhibitor, inhibition; pKi 8.7; human; PMID 17502136)